N1y-N2y:*-C1a:C1a+C1x+C1y-C1a+C1x+C1y
KEGG reaction class RC02349 (atom-type changes at the reaction centre, the different atoms and the matched atoms)

Substrate-product pairs
* (S)-Reticuline / (S)-Tembetarine
* Magnoflorine / (S)-Corytuberine
* Stachydrine / N-Methyl-L-proline

Reactions
* (S)-Corytuberine + S-Adenosyl-L-methionine <=> Magnoflorine + S-Adenosyl-L-homocysteine (R08791)
* S-Adenosyl-L-methionine + (S)-Reticuline <=> S-Adenosyl-L-homocysteine + (S)-Tembetarine (R11595)
* Stachydrine + NADH + H+ + Oxygen <=> N-Methyl-L-proline + Formaldehyde + NAD+ + H2O (R12511)
* Stachydrine + NADPH + H+ + Oxygen <=> N-Methyl-L-proline + Formaldehyde + NADP+ + H2O (R12512)
* Stachydrine + Co(I) corrinoid protein <=> Methyl-Co(III) corrinoid protein + N-Methyl-L-proline (R13185)

Pathways
* Isoquinoline alkaloid biosynthesis (rn00950)
* Biosynthesis of secondary metabolites (rn01110)

Orthologs
* reticuline N-methyltransferase [EC:2.1.1.337] (K21580)
